Organism: Homo sapiens
Source: Wang, function

Members (28):
- ATF2, CARM1, CREB1, CREBBP, CREM, CTNNB1, EIF4EBP3, ELK1, FOXO1, GDNF, GTF2B, JUN, KAT2B, KCNIP3, LEF1, MEF2B, MITF, NFATC1, NFKB1, PIN1, RB1, SRF, STAT1, STAT5A, TAF1, TBR1, TCF7, TP53BP1

Category: TF